GDP-2-acetamido-2,6-dideoxy-alpha-D-xylo-hexos-4-ulose (cpd23759) in ModelSEED biochemistry

formula C18H24N6O15P2, charge -2, mass 628.0; SMILES CC(=O)N[C@H]1[C@@H](OP(=O)([O-])OP(=O)([O-])OC[C@H]2O[C@@H](n3cnc4c(=O)[nH]c(N)nc43)[C@H](O)[C@@H]2O)O[C@H](C)C(=O)[C@@H]1O; InChIKey VJXVUJXWMWEUGQ-GFHMCZKSSA-L

MetaCyc CPD-13162

Formed in:
- NAD + H+ + GDP-N-acetyl-D-glucosamine <=> H2O + NADH + GDP-2-acetamido-2,6-dideoxy-alpha-D-xylo-hexos-4-ulose (rxn22643)
- GDP-N-acetyl-D-glucosamine => H2O + GDP-2-acetamido-2,6-dideoxy-alpha-D-xylo-hexos-4-ulose (rxn47911)
Consumed in:
- L-Glutamate + GDP-2-acetamido-2,6-dideoxy-alpha-D-xylo-hexos-4-ulose <=> 2-Oxoglutarate + GDP-4-amino-4,6-dideoxy-alpha-D-N-acetylglucosamine (rxn22644)